Curated chemical-gene interactions, Comparative Toxicogenomics Database
Organism: Caenorhabditis elegans

Interactions in context:
- [benz(a)anthracene co-treated with benzo(b)fluoranthene co-treated with benzo(k)fluoranthene co-treated with Benzo(a)pyrene co-treated with indeno(1,2,3-cd)pyrene co-treated with the compound co-treated with 1,2,5,6-dibenzanthracene] results in decreased expression of AMA-1 mRNA (PMID 21381052)
- [benz(a)anthracene co-treated with benzo(b)fluoranthene co-treated with benzo(k)fluoranthene co-treated with Benzo(a)pyrene co-treated with indeno(1,2,3-cd)pyrene co-treated with the compound co-treated with 1,2,5,6-dibenzanthracene] results in decreased expression of HSP-90 mRNA (PMID 21381052)
- [benz(a)anthracene co-treated with benzo(b)fluoranthene co-treated with benzo(k)fluoranthene co-treated with Benzo(a)pyrene co-treated with indeno(1,2,3-cd)pyrene co-treated with the compound co-treated with 1,2,5,6-dibenzanthracene] results in decreased expression of VIT-5 mRNA (PMID 21381052)

Compound: 1,12-benzoperylene (MeSH C006718)
